ModelSEED biochemistry: EC 2.4.-

12 reactions.

RXN0-5118.c (rxn08710): kdo2-lipid a + ADP-L-glycero-D-manno-heptose <=> ADP + H+ + heptosyl-kdo2-lipidA. EC 2.4.-.-; MetaCyc RXN0-5118; BiGG HEPT1; Rhea 28402, 28403, 28404, 28405; also called heptosyltransferase I (LPS core synthesis)
RXN0-5118.p (rxn26101): kdo2-lipid a + ADP-L-glycero-D-manno-heptose <=> ADP + H+ + heptosyl-kdo2-lipidA. EC 2.4.-.-; MetaCyc RXN0-5118; BiGG HEPT1; Rhea 28402, 28403, 28404, 28405; also called heptosyltransferase I (LPS core synthesis); obsolete duplicate of rxn08710
RXN0-5122.c (rxn26108): ADP-L-glycero-D-manno-heptose + glucosyl-(heptosyl)2-Kdo2-lipid A-phosphate <=> ADP + H+ + glucosyl-(heptosyl)3-Kdo2-lipid A-phosphate. EC 2.4.-.-; MetaCyc RXN0-5122
RXN0-5122.p (rxn26109): ADP-L-glycero-D-manno-heptose + glucosyl-(heptosyl)2-Kdo2-lipid A-phosphate <=> ADP + H+ + glucosyl-(heptosyl)3-Kdo2-lipid A-phosphate. EC 2.4.-.-; MetaCyc RXN0-5122; obsolete duplicate of rxn26108
RXN0-5127.c (rxn26117): ADP-L-glycero-D-manno-heptose + galactosyl-(glucosyl)3-(heptosyl)3-Kdo2-lipid A-bisphosphate => ADP + lipid A-core. EC 2.4.-.-; MetaCyc RXN0-5127; not balanced as written (MI:C:8/H:12/N:1/O:5|CI:-1)
RXN0-5127.p (rxn26118): ADP-L-glycero-D-manno-heptose + galactosyl-(glucosyl)3-(heptosyl)3-Kdo2-lipid A-bisphosphate => ADP + lipid A-core. EC 2.4.-.-; MetaCyc RXN0-5127; not balanced as written (MI:C:8/H:12/N:1/O:5|CI:-1); obsolete duplicate of rxn26117
glucosyltransferase (rxn28828): CPD2GG-5240 <=> 3-glc-glc-rha, 28-glc medicagenic acid. EC 2.4.-.-; not balanced as written (MI:C:24/H:40/O:19)
glucosyltransferase (rxn28830): soyasapogenol B <=> 3-rha-gal-glc soyasapogenol B. EC 2.4.-.-; not balanced as written (MI:C:18/H:28/O:15)
glucosyltransferarse (rxn28832): zanhic acid <=> 3-glc-glc-glc, 23-ara, 28-ara-rha-xyl zhanic acid. EC 2.4.-.-; not balanced as written (MI:C:39/H:64/O:31)
glucosyltransferase (rxn28833): (3-beta,4-alpha)-3,23-Dihydroxyolean-12-en-28-oic acid <=> 3-glc-ara, 28-glc hederagenin. EC 2.4.-.-; not balanced as written (MI:C:17/H:27/O:14|CI:1)
glucosyltransferase (rxn28836): CPD2GG-5240 <=> 3-glc, 28-glc medicagenic acid. EC 2.4.-.-; not balanced as written (MI:C:12/H:20/O:10)
glucosyltransferase (rxn28838): CPD2GG-5240 <=> 3-glc-glc-medicagenic acid. EC 2.4.-.-; not balanced as written (MI:C:12/H:20/O:10)